Organism: Clostridium beijerinckii (strain ATCC 51743 / NCIMB 8052) (Clostridium acetobutylicum)

Sub-pathway: isopentenyl diphosphate from 1-deoxy-D-xylulose 5-phosphate
Step 1 of 6: 1-deoxy-D-xylulose 5-phosphate reductoisomerase, gene dxr (Cbei_1195), UniProt A6LSP7, EC 1.1.1.267
  1-deoxy-D-xylulose 5-phosphate + NADPH + H(+) => 2-C-methyl-D-erythritol 4-phosphate + NADP(+) [RHEA:13717]
  Cofactors: Mg(2+), Mn(2+)
  Evidence for the pathway: by sequence model
Step 2 of 6: 2-C-methyl-D-erythritol 4-phosphate cytidylyltransferase, gene ispD (Cbei_0129), UniProt A6LPN9, EC 2.7.7.60
  2-C-methyl-D-erythritol 4-phosphate + CTP + H(+) = 4-CDP-2-C-methyl-D-erythritol + diphosphate [RHEA:13429]
  Evidence for the pathway: by sequence model
Step 3 of 6: 4-diphosphocytidyl-2-C-methyl-D-erythritol kinase, gene ispE (Cbei_0394), UniProt A6LQF2, EC 2.7.1.148
  4-CDP-2-C-methyl-D-erythritol + ATP = 4-CDP-2-C-methyl-D-erythritol 2-phosphate + ADP + H(+) [RHEA:18437]
  Function: Catalyzes the phosphorylation of the position 2 hydroxy group of 4-diphosphocytidyl-2C-methyl-D-erythritol.
  Evidence for the pathway: by sequence model
Step 4 of 6: 2-C-methyl-D-erythritol 2,4-cyclodiphosphate synthase, gene ispF (Cbei_0297), UniProt A6LQ55, EC 4.6.1.12
  4-CDP-2-C-methyl-D-erythritol 2-phosphate = 2-C-methyl-D-erythritol 2,4-cyclic diphosphate + CMP [RHEA:23864]
  Cofactors: a divalent metal cation
  Function: Involved in the biosynthesis of isopentenyl diphosphate (IPP) and dimethylallyl diphosphate (DMAPP), two major building blocks of isoprenoid compounds. Catalyzes the conversion of 4-diphosphocytidyl-2-C-methyl-D-erythritol 2-phosphate (CDP-ME2P) to 2-C-methyl-D-erythritol 2,4-cyclodiphosphate (ME-CPP) with a corresponding release of cytidine 5-monophosphate (CMP).
  Evidence for the pathway: by sequence model

Pathway: isopentenyl diphosphate biosynthesis via DXP pathway (isoprenoid biosynthesis) in Clostridium beijerinckii (strain ATCC 51743 / NCIMB 8052) (Clostridium acetobutylicum).
